Reaction: ATP (MNXM3) + 1,2-Diisopentadecanoyl-sn-glycerol (MNXM7960) = ADP (MNXM40333) + 1,2-diisopentadecanoyl-sn-glycerol 3-phosphate (MNXM6582)
Not balanced or not checked.
Compounds:
- ATP (MNXM3; chebi:30616), C10H12N5O13P3, charge -4, SMILES NC1=NC=NC2=C1N=CN2[C@@H]1O[C@H](COP(=O)([O-])OP(=O)([O-])OP(=O)([O-])[O-])[C@@H](O)[C@H]1O
- 1,2-Diisopentadecanoyl-sn-glycerol (MNXM7960; seedM:cpd15704)
- ADP (MNXM40333; chebi:456216), C10H12N5O10P2, charge -3, SMILES NC1=NC=NC2=C1N=CN2[C@@H]1O[C@H](COP(=O)([O-])OP(=O)([O-])[O-])[C@@H](O)[C@H]1O
- 1,2-diisopentadecanoyl-sn-glycerol 3-phosphate (MNXM6582; seedM:cpd15680)

The same reaction in each source database:
- ModelSEED: ATP + 1,2-Diisopentadecanoyl-sn-glycerol = ADP + 1,2-diisopentadecanoyl-sn-glycerol 3-phosphate

Names: isopentadecanoyl-Diacylglycerol kinase; diacylglycerol kinase (ATP)
EC numbers: 2.7.1.107 (diacylglycerol kinase (ATP))
Source identifiers: ModelSEED rxn10256
MetaNetX MNXR136252
